PTPN3 (protein tyrosine phosphatase, non-receptor type 3)
Signalling relations curated in SPIKE. Organism: Homo sapiens.

- Downstream: PTPN3 inhibits (-) CD247 by dephosphorylation [Sozio 2004, PMID 14672952]
- Interacts with: CD247 [PMID 14672952]; ZNF512B (Y2H) [PMID 15231748]; ERBB2 [PMID 19167335]; PRKD2 (Y2H) [PMID 15231748]; SFN [PMID 15778465]; YWHAZ [PMID 15161933]; YWHAG (Y2H) [PMID 17145710]; YWHAB (Y2H) [PMID 17145710]; GHR [PMID 12907755]; ADAM17 (Y2H) [PMID 12207026]